MNXR156622: EX M02449

Reaction: maltopentaose (MNXM1092277) [side 1] = maltopentaose (MNXM1092277) [side 2]
Mass and charge balanced. Transport between compartments.

The same reaction in each source database:
- BiGG EX_M02449_e (EX M02449): Maltopentaose [model boundary] = Maltopentaose [extracellular]
